MNXR171618: reaction in the MetaNetX namespace

Reaction: UDP (MNXM1102128) + H(+) (MNXM1) + myricetin 3-O-beta-D-glucosyl-(1->2)-beta-D-glucoside (MNXM747715) = UDP-alpha-D-glucose (MNXM1364019) + myricetin 3-O-beta-D-glucoside (MNXM1370599)
Mass and charge balanced.

The same reaction in each source database:
- Rhea 61172: myricetin 3-O-beta-D-glucoside + UDP-alpha-D-glucose = myricetin 3-O-beta-D-glucosyl-(1->2)-beta-D-glucoside + UDP + H(+)
